# 2,3-Bis(4-hydroxyphenyl)-1,2-propanediol <=> 4-Hydroxyphenacyl alcohol + 4-Hydroxybenzoate
KEGG reaction R06889

Equation:
2,3-Bis(4-hydroxyphenyl)-1,2-propanediol <=> 4-Hydroxyphenacyl alcohol + 4-Hydroxybenzoate

Compounds:
- 4-Hydroxybenzoate (C00156, C7H6O3)
- 2,3-Bis(4-hydroxyphenyl)-1,2-propanediol (C13634, C15H16O4)
- 4-Hydroxyphenacyl alcohol (C13635, C8H8O3)

Substrate-product pairs:
- 4-Hydroxybenzoate / 2,3-Bis(4-hydroxyphenyl)-1,2-propanediol (RC02934)
- 2,3-Bis(4-hydroxyphenyl)-1,2-propanediol / 4-Hydroxyphenacyl alcohol (RC02938)

Pathways:
- Bisphenol degradation (map00363)
- Microbial metabolism in diverse environments (map01120)

Enzymes:
- (EC 1.13.-.-)

Comment:
- multi-step reaction (probably similar to R06885+R06886+R01293)
